The Glycosyl Transferase 2 (GT2) Family (TC 4.D.2)

Transporter Classification Database family. Class 4: Group Translocators; subclass 4.D: Polysaccharide Synthase/Exporters. Superfamily: Glycosyl Transferase/Transporter (GTT) Superfamily.

The GT2 (COG0392) family has been implicated in several distinct functions including drug resistance and various enzymatic activities. Most members have about 8 - 10 TMSs plus a ~340aa C-terminal hydrophilic domain that may have catalytic activity. These proteins are implicated in glycosyl transfer with concomitant export across the membrane. They show very significant similarity to extra N-terminal domains in 3.A.3.4.3 and 4. These two putative Mg2+ P-type ATPases (but not others in this subfamily) have N-terminal duplications probably of 6 + 4 TMSs, and this duplicated region is shared by membres of this family (the GT2 family) as well as 4.H.1 (The Lysyl Phosphatidylglycerol Synthase/Flippase (MprF) Family). In all three families, this region may function to flip the substrate from the inner surface of the membrane to the out surface of it. The C-terminal domain in TC family 4.H.1 is related to the MFS (Wang et al. 2020).